# carnitine O-palmitoyltransferase 1, muscle isoform
KEGG ortholog K19523
Symbol: CPT1B
EC: 2.3.1.21

Reactions catalysed:
- Palmitoyl-CoA + L-Carnitine <=> CoA + L-Palmitoylcarnitine (R01923)

Pathways:
- Fatty acid degradation (map00071)
- Fatty acid metabolism (map01212)
- PPAR signaling pathway (map03320)
- Efferocytosis (map04148)
- AMPK signaling pathway (map04152)
- Thermogenesis (map04714)
- Adipocytokine signaling pathway (map04920)
- Glucagon signaling pathway (map04922)
- Insulin resistance (map04931)
- Alcoholic liver disease (map04936)
- Diabetic cardiomyopathy (map05415)

Functional classification:
- KEGG Orthology (KO) > Brite Hierarchies > Protein families: genetic information processing > Mitochondrial biogenesis
- Enzymes > 2. Transferases > 2.3  Acyltransferases > 2.3.1  Transferring groups other than aminoacyl groups > 2.3.1.21  carnitine O-palmitoyltransferase
- Mitochondrial biogenesis > Mitochondrial quality control factors > Regulator of mitochondrial biogenesis > Other regulator of mitochondrial biogenesis

Genes in model organisms:
- Homo sapiens (human): CPT1B
- Mus musculus (house mouse): Cpt1b
- Rattus norvegicus (rat): Cpt1b

Cross-references:
- GO: 0004095

References:
- Yamazaki N et al. Isolation and characterization of cDNA and genomic clones encoding human muscle type carnitine palmitoyltransferase I. Biochim Biophys Acta 1307:157-61 (1996) PMID:8679700
